MNXR142772: Core lipidA exhcnage

Reaction: 2 3 2'3' Tetrakis beta hydroxymyristoyl D glucosaminyl 1 6 beta D glucosamine 1 4' bisphosphate (MNXM148612) [side 1] = 2 3 2'3' Tetrakis beta hydroxymyristoyl D glucosaminyl 1 6 beta D glucosamine 1 4' bisphosphate (MNXM148612) [side 2]
Mass and charge balanced. Transport between compartments.

The same reaction in each source database:
- BiGG DM_lipidA_core_e_p (Core lipidA exhcnage): 2 3 2'3' Tetrakis beta hydroxymyristoyl  D glucosaminyl 1 6 beta D glucosamine 1 4' bisphosphate C68H126N2O23P2 [model boundary] = 2 3 2'3' Tetrakis beta hydroxymyristoyl  D glucosaminyl 1 6 beta D glucosamine 1 4' bisphosphate C68H126N2O23P2 [periplasm]
